Pathway figure: Analyzing Toll-like receptor signaling pathway by QIAGEN, KEGG and wikipathway websites and drawing pathway by Pathvisio software
Paper: Comparative study of pathogenic and non-pathogenic Escherichia coli outer membrane vesicles and prediction of host-interactions with TLR signaling pathways. Ava Behrouzi, et al. BMC Res Notes. 2018;11:539. PMC6071399, Fig. 3
Text mining of the figure suggests these Homo sapiens genes: AN, TRA, ECT, INS, TES, EED

Caption: Analyzing Toll-like receptor signaling pathway by QIAGEN, KEGG and wikipathway websites and drawing pathway by Pathvisio software. The pathway involves up or down-regulating genes induced by pathogenic (a) and non-pathogenic (b) E. coli OMV, indicating red for the up-regulating genes and blue for the down-regulating genes
